A compound

## Properties
Formula: C7H5ClO4
Exact mass: 187.9876
Mol weight: 188.56

## Reactions
3,5-Dichloro-2-methylmuconolactone <=> this compound + Hydrochloric acid (R09217, EC 5.5.1.7)
this compound + H2O <=> 3-Chloro-2-methylmaleylacetate (R09220, EC 3.1.1.45)

## Pathways
Toluene degradation (map00623)
Microbial metabolism in diverse environments (map01120)

Name of this compound: 3-Chloro-2-methyldienelactone
KEGG compound C18309

## Cross-references
PubChem: 103061491
ChEBI: 81660
